Data on one enzyme class from the literature (BRENDA)
Reaction: 2 a mycocerosyl-[mycocerosic acid synthase] + a phenolphthiocerol = a dimycocerosyl phenolphthiocerol + 2 holo-[mycocerosic acid synthase]

Touchette, M.H.; Bommineni, G.R.; Delle Bovi, R.J.; Gadbery, J.E.; Nicora, C.D.; Shukla, A.K.; Kyle, J.E.; Metz, T.O.; Martin, D.W.; Sampson, N.S.; Miller, W.T.; Tonge, P.J.; Seeliger, J.C. Diacyltransferase activity and chain length specificity of Mycobacterium tuberculosis PapA5 in the synthesis of alkyl beta-diol lipids (2015), Biochemistry, 54, 5457-5468 .
Organisms: Mycobacterium tuberculosis, Mycobacterium tuberculosis H37Rv
Substrates and products: 2 palmitoyl-CoA + 5R,7R-pentadecane-5,7-diol -> 5,7-dipalmitoyl 5R,7R-pentadecane-5,7-diol + 2 CoA [Mycobacterium tuberculosis, Mycobacterium tuberculosis H37Rv]; 2 palmitoyl-CoA + 5R,7R-undecane-5,7-diol -> 5,7-dipalmitoyl 5R,7R-undecane-5,7-diol + 2 CoA [Mycobacterium tuberculosis, Mycobacterium tuberculosis H37Rv]; palmitoyl-CoA + 1-octanol -> palmitoyl octanol + 2 CoA [Mycobacterium tuberculosis, Mycobacterium tuberculosis H37Rv]
Specific activity: 219 µmol/min/mg (wild-type, substrate 1-octanol, pH 6.5, 22°C) [Mycobacterium tuberculosis]; 311 µmol/min/mg (wild-type, substrate 5R,7R-undecane-5,7-diol, pH 6.5, 22°C) [Mycobacterium tuberculosis]; 454 µmol/min/mg (wild-type, substrate 5R,7R-pentadecane-5,7-diol, pH 6.5, 22°C) [Mycobacterium tuberculosis]
Function: physiological function (PapA5 is the terminal enzyme in dimycocerosate biosynthesis with dual esterification activity) [Mycobacterium tuberculosis]
Post-translational modification: phosphoprotein (Ser/Thr kinases PknB and PknE modify PapA5 on three overlapping Thr residues and a fourth Thr is unique to PknE phosphorylation) [Mycobacterium tuberculosis]
Variants: A382F (almost complete loss of activity) [Mycobacterium tuberculosis]; A382M (35% of wild-type activity with substrate 1-octanol, 39% with 5R,7R-undecane-5,7-diol, 48% with pentadecane-5,7-diol, respectively) [Mycobacterium tuberculosis]; G129L (13% of wild-type activity with substrate 1-octanol, 4% with 5R,7R-undecane-5,7-diol, 13% with pentadecane-5,7-diol, respectively) [Mycobacterium tuberculosis]; Q19K (16% of wild-type activity with substrate 1-octanol, 11% with pentadecane-5,7-diol, respectively) [Mycobacterium tuberculosis]; Q19R (68% of wild-type activity with substrate 1-octanol, 48% with 5R,7R-undecane-5,7-diol, 45% with pentadecane-5,7-diol, respectively) [Mycobacterium tuberculosis]; S380M (almost complete loss of activity) [Mycobacterium tuberculosis]; V16C/G328C (8% of wild-type activity with with 5R,7R-undecane-5,7-diol, 3% with pentadecane-5,7-diol, respectively) [Mycobacterium tuberculosis]
Cloning: expression in Escherichia coli [Mycobacterium tuberculosis]

Buglino, J.; Onwueme, K.C.; Ferreras, J.A.; Quadri, L.E.; Lima, C.D. Crystal structure of PapA5, a phthiocerol dimycocerosyl transferase from Mycobacterium tuberculosis (2004), J. Biol. Chem., 279, 30634-30642 .
Organisms: Mycobacterium tuberculosis, Mycobacterium tuberculosis H37Rv
Crystal structure: to 2.75 A resoultion. The PapA5 active site includes conserved histidine and aspartic acid residues that are critical to PapA5 acyltransferase activity. Two hydrophobic channels link the PapA5 surface to the active. An additional alpha helix blocks the putative entrance into the PapA5 active site [Mycobacterium tuberculosis]

Gupta, M.; Sajid, A.; Arora, G.; Tandon, V.; Singh, Y. Forkhead-associated domain-containing protein Rv0019c and polyketide-associated protein PapA5, from substrates of serine/threonine protein kinase PknB to interacting proteins of Mycobacterium tuberculosis (2009), J. Biol. Chem., 284, 34723-34734 .
Organisms: Mycobacterium tuberculosis, Mycobacterium tuberculosis H37Rv
Function: physiological function (Papa5 interacts with FHA domain-containing protein Rv0019c. The residues N-terminal to the functional FHA domain of Rv0019c are critical for formation of the Rv0019c-PapA5 complex) [Mycobacterium tuberculosis]
Post-translational modification: phosphoprotein (PapA5 is phosphorylated on threonine residues by kinase PknB, and serine/threonine phosphatase Mstp completely reverses the phosphorylation) [Mycobacterium tuberculosis]

Chavadi, S.S.; Onwueme, K.C.; Edupuganti, U.R.; Jerome, J.; Chatterjee, D.; Soll, C.E.; Quadri, L.E. The mycobacterial acyltransferase PapA5 is required for biosynthesis of cell wall-associated phenolic glycolipids (2012), Microbiology, 158, 1379-1387 .
Organisms: Mycobacterium marinum, Mycobacterium marinum ATCC BAA-535
Substrates and products: 2 palmitoyl-CoA + glycosyl-phenolphthiocerol -> dipalmitoyl glycosyl-phenolphthiocerol + 2 CoA (substrate isolated from Mycobacterium leprae in infected Armadillo tissue) [Mycobacterium marinum, Mycobacterium marinum ATCC BAA-535]
Inhibitors (-): glycosyl-phenolphthiocerol (substrate inhibition) [Mycobacterium marinum]
Ki: 0.496 mM for glycosyl-phenolphthiocerol (pH 6.2, 37°C) [Mycobacterium marinum]
KM: 0.103 mM for glycosyl-phenolphthiocerol (pH 6.2, 37°C) [Mycobacterium marinum]
Function: physiological function (PapA5 is essential for production of phenolic glycolipids. PapA5 catalyses the acylation of diol-containing polyketides to form of phenolic glycolipids) [Mycobacterium marinum]

Trivedi, O.A.; Arora, P.; Vats, A.; Ansari, M.Z.; Tickoo, R.; Sridharan, V.; Mohanty, D.; Gokhale, R.S. Dissecting the mechanism and assembly of a complex virulence mycobacterial lipid (2005), Mol. Cell, 17, 631-643 .
Organisms: Mycobacterium tuberculosis, Mycobacterium tuberculosis H37Rv
Natural substrates and products: 2 a mycocerosyl-[mycocerosic acid synthase] + a phenolphthiocerol -> a dimycocerosyl phenolphthiocerol + 2 holo-[mycocerosic acid synthase] [Mycobacterium tuberculosis, Mycobacterium tuberculosis H37Rv]; 2 a mycocerosyl-[mycocerosic acid synthase] + a phthiocerol -> a dimycocerosyl phthiocerol + 2 holo-[mycocerosic acid synthase] [Mycobacterium tuberculosis, Mycobacterium tuberculosis H37Rv]; 2 a mycocerosyl-[mycocerosic acid synthase] + a phthiodiolone -> a dimycocerosyl phthiodiolone + 2 holo-[mycocerosic acid synthase] [Mycobacterium tuberculosis, Mycobacterium tuberculosis H37Rv]; PapA5 protein directly transfers the protein bound mycocerosic acid analogs on phthiocerol to catalyze the final esterification step of phthiocerol dimycocerisate [Mycobacterium tuberculosis, Mycobacterium tuberculosis H37Rv]
Substrates and products: lauroyl-[mycocerosic acid synthase] + 2-dodecanol -> 2-dodecanyl dodecanoate + holo-[mycocerosic acid synthase] [Mycobacterium tuberculosis, Mycobacterium tuberculosis H37Rv]
KM: 0.024 mM for 2-Dodecanol (pH 7.0, 30°C) [Mycobacterium tuberculosis]
Crystal structure: homology modeling and docking of modeled mycocerosic acid synthase docked on the structure of PapA5 [Mycobacterium tuberculosis]
Application: synthesis (use of PapA5 and a mutant mycocerosic acid synthase for synthesis of nonmethylated variants of mycocerosate esters) [Mycobacterium tuberculosis]

Onwueme, K.C.; Ferreras, J.A.; Buglino, J.; Lima, C.D.; Quadri, L.E. Mycobacterial polyketide-associated proteins are acyltransferases proof of principle with Mycobacterium tuberculosis PapA5 (2004), Proc. Natl. Acad. Sci. USA, 101, 4608-4613 .
Organisms: Mycobacterium tuberculosis, Mycobacterium tuberculosis ATCC 25618
Substrates and products: (R)-octan-2-ol + palmitoyl-CoA -> (R)-2-octanyl palmitate + CoA [Mycobacterium tuberculosis, Mycobacterium tuberculosis ATCC 25618]; (R,S)-octan-2-ol + palmitoyl-CoA -> (R,S)-2-octanyl palmitate + CoA [Mycobacterium tuberculosis, Mycobacterium tuberculosis ATCC 25618]; decan-1-ol + palmitoyl-CoA -> 1-decyl palmitate + CoA [Mycobacterium tuberculosis, Mycobacterium tuberculosis ATCC 25618]; hexadecanol + palmitoyl-CoA -> hexadecyl palmitate + CoA [Mycobacterium tuberculosis, Mycobacterium tuberculosis ATCC 25618]; enzyme shows a preference for saturated medium chain alcohols, with 1-octanol displaying the highest ester formation stoichiometry. 20- and 5fold more ester is formed with (R)-(-)2-octanol and (S)-(-)1,2-decanediol, respectively, than with their corresponding enantiomers [Mycobacterium tuberculosis, Mycobacterium tuberculosis ATCC 25618]; nonan-1-ol + palmitoyl-CoA -> 1-nonyl palmitate + CoA [Mycobacterium tuberculosis]; octan-1-ol + elaidoyl-CoA -> 1-octyl elaidoate + CoA [Mycobacterium tuberculosis]; octan-1-ol + heptadecanoyl-CoA -> 1-octyl heptadecanoate + CoA [Mycobacterium tuberculosis]; octan-1-ol + lauroyl-CoA -> 1-octyl laurate + CoA [Mycobacterium tuberculosis]; octan-1-ol + oleoyl-CoA -> 1-octyl oleate + CoA [Mycobacterium tuberculosis]; octan-1-ol + palmitoyl-CoA -> 1-octyl palmitate + CoA [Mycobacterium tuberculosis]; octan-1-ol + stearoyl-CoA -> 1-octyl stearate + CoA [Mycobacterium tuberculosis]
Inhibitors (-): octan-1-ol (substrate inhibition) [Mycobacterium tuberculosis]; palmitoyl-CoA (substrate inhibition) [Mycobacterium tuberculosis]
Ki: 0.0096 mM for palmitoyl-CoA (pH 6.5, 37°C) [Mycobacterium tuberculosis]; 3 mM for octan-1-ol (pH 6.5, 37°C) [Mycobacterium tuberculosis]
KM: 0.004 mM for palmitoyl-CoA (pH 6.5, 387°C) [Mycobacterium tuberculosis]; 0.5 mM for octan-1-ol (pH 6.5, 387°C) [Mycobacterium tuberculosis]
kcat: 0.0004 s-1 for octan-1-ol (pH 6.5, 387°C) [Mycobacterium tuberculosis]; 0.00045 s-1 for palmitoyl-CoA (pH 6.5, 387°C) [Mycobacterium tuberculosis]
Function: physiological function (PapA5 catalyzes diesterification of phthiocerol and phthiodiolone with mycocerosate. Presence of PapA5 is required for synthesis of phthiocerol and phthiodiolone dimycocerosate esters) [Mycobacterium tuberculosis]
Variants: D128A (mutation in HHx3DGx13Y motif, loss of activity) [Mycobacterium tuberculosis]; H123A (about 1.7- to 2.3fold decrease in ester formation) [Mycobacterium tuberculosis]; H124A (mutation in HHx3DGx13Y motif, loss of activity) [Mycobacterium tuberculosis]; Y143F (about 1.9fold decrease in ester formation) [Mycobacterium tuberculosis]
pH optimum: 6.5 [Mycobacterium tuberculosis]

Singh, P.; Amir, M.; Chaudhary, U.; Ahmad, F.; Bhatt, S.; Sankhwar, S.; Dohare, R. Identification of robust genes in transcriptional regulatory network of Mycobacterium tuberculosis (2020), IET Syst. Biol., 14, 292-296.
Organisms: Mycobacterium tuberculosis, Mycobacterium tuberculosis ATCC 25618, Mycobacterium tuberculosis H37Rv
Function: metabolism (gene papA5 is included in the transcriptional regulatory network, overview) [Mycobacterium tuberculosis]; identification of a set of genes that are critical in maintaining the temporal regulatory network response using methods like gene knockout, indegree, outdegree, analysing network diameter, APL analysis and degree of distribution. Genes papA5 and Rv0177 (encoding a probable conserved Mce associated, host interaction protein) have the highest indegree values implying that both of these genes might be more differentially expressed as compared to other genes. Their higher indegree might be associated with the issue specificity of gene expression. Both these genes attract the highest number of edges into them implying that there might be numerous small cohorts of TFs regulating various mRNAs, overview [Mycobacterium tuberculosis]

Enzyme: EC 2.3.1.282: phenolphthiocerol/phthiocerol/phthiodiolone dimycocerosyl transferase.
Class: Transferases > Acyltransferases > Transferring groups other than aminoacyl groups
Synonyms: papA5, polyketide-associated protein A5
MetaCyc pathways: dimycocerosyl phthiocerol biosynthesis; dimycocerosyl triglycosyl phenolphthiocerol biosynthesis
Touchette 2015, Protein: papA5 (P9WIN5) [Mycobacterium tuberculosis, Mycobacterium tuberculosis H37Rv]
Buglino 2004, Protein: papA5 (P9WIN5) [Mycobacterium tuberculosis, Mycobacterium tuberculosis H37Rv]
Buglino 2004, Names used: papA5 [Mycobacterium tuberculosis]
Gupta 2009, Protein: papA5 (P9WIN5) [Mycobacterium tuberculosis, Mycobacterium tuberculosis H37Rv]
Chavadi 2012, Protein: papA5 (B2HIM3) [Mycobacterium marinum, Mycobacterium marinum ATCC BAA-535]
Trivedi 2005, Protein: papA5 (P9WIN5) [Mycobacterium tuberculosis, Mycobacterium tuberculosis H37Rv]
Onwueme 2004, Protein: papA5 (P9WIN5) [Mycobacterium tuberculosis, Mycobacterium tuberculosis ATCC 25618]
Onwueme 2004, Names used: papA5 [Mycobacterium tuberculosis]; polyketide-associated protein A5 [Mycobacterium tuberculosis]
Singh 2020, Protein: papA5 (P9WIN5) [Mycobacterium tuberculosis, Mycobacterium tuberculosis ATCC 25618, Mycobacterium tuberculosis H37Rv]
Singh 2020, Names used: papA5 [Mycobacterium tuberculosis]; PapA5 acyltransferase [Mycobacterium tuberculosis]